3-methylcatechol
Homo sapiens, Comparative Toxicogenomics Database, MeSH C031136

3-methylcatechol results in increased expression of mRNA:
- NFE2L2 (PMID 26862668)
